iLF82_1304: Glycolysis/Gluconeogenesis
Organism: Escherichia coli LF82
22 reactions and 32 genes.

reaction | equation | compartment | EC | gene rule | PMID
ENO: Enolase | D-Glycerate 2-phosphate ⇌ H2O + Phosphoenolpyruvate | cytosol | 4.2.1.11 | eno [LF82_0562] | -
PYK: Pyruvate kinase | ADP + H+ + Phosphoenolpyruvate → ATP + Pyruvate | cytosol | 2.7.1.40 | pykA [LF82_1789] or pykF [LF82_1790] | -
PPS: Phosphoenolpyruvate synthase | ATP + H2O + Pyruvate → AMP + 2 H+ + Phosphoenolpyruvate + Phosphate | cytosol | 2.7.9.2 | pps [LF82_1709] | -
PDH: Pyruvate dehydrogenase | CoA + NAD+ + Pyruvate → Acetyl-CoA + CO2 + NADH | cytosol | 1.8.1.4, 1.2.1.51, 1.2.4.1, 2.3.1.12 | aceE [LF82_0014] and aceF [LF82_0015] and lpd [LF82_1218] | -
G1PPpp: Glucose-1-phosphatase | D-Glucose 1-phosphate + H2O → D-Glucose + Phosphate | periplasm | 3.1.3.10 | agp [LF82_0053] | -
PGM: Phosphoglycerate mutase | D-Glycerate 2-phosphate ⇌ 3-Phospho-D-glycerate | cytosol | 5.4.2.1, 5.4.2.11, 5.4.2.12 | gpmM [LF82_0917] or ytjC [LF82_3719] or gpmA [LF82_0916] | -
PGK: Phosphoglycerate kinase | 3-Phospho-D-glycerate + ATP ⇌ 3-Phospho-D-glyceroyl phosphate + ADP | cytosol | 2.7.2.3 | pgk [LF82_1630] | -
GAPD: Glyceraldehyde-3-phosphate dehydrogenase | Glyceraldehyde 3-phosphate + NAD+ + Phosphate ⇌ 3-Phospho-D-glyceroyl phosphate + H+ + NADH | cytosol | 1.2.1.12, 1.2.1.59 | gapA [LF82_0801] | -
F6PA: Fructose 6-phosphate aldolase | D-Fructose 6-phosphate ⇌ Dihydroxyacetone + Glyceraldehyde 3-phosphate | cytosol | 4.1.2 | fsaA [LF82_0752] or fsaB [LF82_0753] | -
FBA: Fructose-bisphosphate aldolase | D-Fructose 1,6-bisphosphate ⇌ Dihydroxyacetone phosphate + Glyceraldehyde 3-phosphate | cytosol | 4.1.2.13 | fbaB [LF82_0624] or ydjI [LF82_2895] or fbaA [LF82_0623] | -
TPI: Triose-phosphate isomerase | Dihydroxyacetone phosphate ⇌ Glyceraldehyde 3-phosphate | cytosol | 5.3.1.1 | tpiA [LF82_2292] | -
FBP: Fructose-bisphosphatase | D-Fructose 1,6-bisphosphate + H2O → D-Fructose 6-phosphate + Phosphate | cytosol | 3.1.3.11 | glpX [LF82_0874] or fbp [LF82_0625] or LF82_795 | -
PFK: Phosphofructokinase | ATP + D-Fructose 6-phosphate → ADP + D-Fructose 1,6-bisphosphate + H+ | cytosol | 2.7.1.11 | pfkA [LF82_1619] or pfkB [LF82_1620] | -
PGI: Glucose-6-phosphate isomerase | D-Glucose 6-phosphate ⇌ D-Fructose 6-phosphate | cytosol | 5.3.1.9 | pgi [LF82_1629] | -
GLCP: Glycogen phosphorylase | Glycogen + Phosphate → D-Glucose 1-phosphate | cytosol | - | malP [LF82_1263] | -
GLGC: Glucose-1-phosphate adenylyltransferase | ATP + D-Glucose 1-phosphate + H+ → ADPglucose + Diphosphate | cytosol | 2.7.7.27 | glgC [LF82_0838] | -
GLCS1: Glycogen synthase (ADPGlc) | ADPglucose → ADP + Glycogen + H+ | cytosol | 2.4.1.21 | glgA [LF82_0836] | -
GLBRAN2: 1,4-alpha-glucan branching enzyme (glycogen -> bglycogen) | Glycogen → Branching glycogen | cytosol | 2.4.1.18 | glgB [LF82_0837] | -
GLCP2: Glycogen phosphorylase | Branching glycogen + Phosphate → D-Glucose 1-phosphate | cytosol | 2.4.1.1 | malP [LF82_1263] | -
GLDBRAN2: Glycogen debranching enzyme (bglycogen -> glycogen) | Branching glycogen → Glycogen | cytosol | 2.4.1.18 | glgX [LF82_0841] | -
G6PP: Glucose-6-phosphate phosphatase | D-Glucose 6-phosphate + H2O → D-Glucose + Phosphate | cytosol | 3.1.3.9, 3.1.3.58 | ybiV [LF82_2649] | -
HEX1: Hexokinase (D-glucose:ATP) | ATP + D-Glucose → ADP + D-Glucose 6-phosphate + H+ | cytosol | 2.7.1.1, 2.7.1.2 | glk [LF82_0842] | -